Organism: Oceanospirillales/Alteromonadales
Source: RegPrecise 3
Regulator type: Transcription factor
Regulation mode: activator (repressor)
Genomes: Chromohalobacter salexigens DSM 3043 (2 genes); Hahella chejuensis KCTC 2396 (7 genes); Teredinibacter turnerae T7901 (2 genes); Marinomonas sp. MWYL1 (2 genes)
Most common sites: AGATGTCAGAATGACATCG, CGATGTCATTCTGACATCT, ACATGTCTTTTTGACTCAT, ATGAGTCAAAAAGACATGT, AAGAGTTTATTTGATATGA, TAGGGTTATAAAAACCCTT

Regulated gene orthologs, most conserved first:
- norR (anaerobic nitric oxide reductase transcription regulator, Fis family): 4 of 4 genomes (Csal_0451, HCH_01373, TERTU_0470, Mmwyl1_0067)
- hmp (Flavohemoprotein, nitric oxide dioxygenase): 4 of 4 genomes (Csal_0452, HCH_01369, TERTU_0471, Mmwyl1_0066)
- nnrS (NnrS protein involved in response to NO): 1 of 4 genomes (HCH_01371)
- norR2 (anaerobic nitric oxide reductase transcription regulator, Fis family): 1 of 4 genomes (HCH_00715)
- norA (Nitric oxide-dependent regulator DnrN or NorA): 1 of 4 genomes (HCH_00714)
- norB (Nitric-oxide reductase (EC 1.7.99.7), quinol-dependent): 1 of 4 genomes (HCH_00713)

Regulog: NorR - Oceanospirillales/Alteromonadales
Biological process: Nitrosative stress response
Effector: Nitric oxide
Regulator family: Fis
